A KEGG ortholog group

This ortholog is octopamine/tyramine receptor.
KEGG ortholog K22815
Symbol: Oct-TyrR

Genes in model organisms
- Drosophila melanogaster (fruit fly): Oct-TyrR
- Caenorhabditis elegans (nematode): ser-2
